MNXR160941: Phospholipase A2 (18:0/16:0) (phosphatidylcholine)

Reaction: hexadecanoate (MNXM108) + 1-18:0-2-lysophosphatidylcholine (MNXM1091651) = Phosphatidylcholine(18:0/16:0) (MNXM1093749) + H2O (WATER)
Not balanced or not checked.
Compounds:
- hexadecanoate (MNXM108; chebi:7896), C16H31O2, charge -1, SMILES CCCCCCCCCCCCCCCC(=O)[O-]
- 1-18:0-2-lysophosphatidylcholine (MNXM1091651; biggM:1agpc180)
- Phosphatidylcholine(18:0/16:0) (MNXM1093749; biggM:pc180160)
- H2O (WATER; mnx:WATER), H2O, charge 0, SMILES [H]O[H]

The same reaction in each source database:
- BiGG PLA2PC_STC_PALM_c (Phospholipase A2 (18:0/16:0) (phosphatidylcholine)): H+ + Hexadecanoate (n-C16:0) + 1-18:0-2-lysophosphatidylcholine = H2O H2O + Phosphatidylcholine(18:0/16:0)
